Target: COL9A2
Organism: Homo sapiens
Identifier: Q14055
Protein name: Collagen alpha-2(IX) chain

Regulation collected from pathway and interaction resources:
MYC (Myc proto-oncogene protein) inhibits COL9A2 [SPIKE; PMID 17093053]
SOX9 (Transcription factor SOX-9) induces transcription of COL9A2 [ExTRI, GEREDB, NTNU.Curated, SIGNOR; PMID 10980415]
Binding partners, no direction known: FEZ1 [HPRD, SPIKE; PMID 16169070]; HAP1 [HPRD, SPIKE; PMID 16169070, 16713569]; NOA1 [HPRD, SPIKE; PMID 16169070, 17145710]

Intercellular roles and location: ecm, extracellular, intracellular, secreted